Members of one enzyme class:

- With NAD(+) or NADP(+) as acceptor
- With a cytochrome as acceptor
- With oxygen as acceptor
- With a disulfide as acceptor
- With a quinone or similar compound as acceptor
- With an iron-sulfur protein as acceptor
- With a copper protein as acceptor
- With other, known, acceptors
- With other acceptors

These make up enzyme class EC 1.4.-.-: Oxidoreductases > Acting on the CH-NH2 group of donors.
